RHEA:24809: dihydroxy-acid dehydratase (part 1 of 3)

Enzyme classification: EC 4.2.1.9, dihydroxy-acid dehydratase
Equation: (2R)-2,3-dihydroxy-3-methylbutanoate = 3-methyl-2-oxobutanoate + H2O
Left side:
- (2R)-2,3-dihydroxy-3-methylbutanoate [(R)-2,3-dihydroxy-3-methylbutanoate]: CHEBI:49072; formula C5H9O4, charge -1; SMILES CC(C)(O)[C@@H](O)C(=O)[O-]
Right side:
- 3-methyl-2-oxobutanoate: CHEBI:11851; formula C5H7O3, charge -1; SMILES CC(C)C(=O)C(=O)[O-]
- H2O [water]: CHEBI:15377; formula H2O, charge 0; SMILES O
Reaction SMILES (left to right): CC(C)(O)[C@@H](O)C(=O)[O-]>>CC(C)C(=O)C(=O)[O-].[H]O[H]
Status: approved, chemically balanced.
Gene Ontology function: GO:0004160 dihydroxy-acid dehydratase activity
Cross-references: EcoCyc DIHYDROXYISOVALDEHYDRAT-RXN; MetaCyc DIHYDROXYISOVALDEHYDRAT-RXN; KEGG R04441
Specific form of: 2,3-dihydroxy-3-methylbutanoate = 3-methyl-2-oxobutanoate + H2O (RHEA:20936)

Enzymes curated in Swiss-Prot (584 proteins, 566 organisms):
- Arabidopsis thaliana (Mouse-ear cress): DHAD, Dihydroxy-acid dehydratase, chloroplastic (Q9LIR4; physiological direction left-to-right; experimental; PMID:29995859)
- Aspergillus terreus (strain NIH 2624 / FGSC A1156): astD, Dihydroxy-acid dehydratase astD, mitochondrial (Q0CPG9; physiological direction left-to-right; experimental; PMID:29995859)
- Escherichia coli (strain K12): ilvD, Dihydroxy-acid dehydratase (P05791; physiological direction left-to-right; experimental; PMID:13727223, PMID:7771772, PMID:8325851)
- Mycobacterium tuberculosis (strain ATCC 25618 / H37Rv): ilvD, Dihydroxy-acid dehydratase (P9WKJ5; physiological direction left-to-right; experimental; PMID:31315931)
- Saccharomyces cerevisiae (strain ATCC 204508 / S288c) (Baker's yeast): ILV3, Dihydroxy-acid dehydratase, mitochondrial (P39522; physiological direction left-to-right; experimental; PMID:20008079, PMID:27532773)
- Acaryochloris marina (strain MBIC 11017): ilvD, Dihydroxy-acid dehydratase (B0CEN4; physiological direction left-to-right; by sequence model)
- Acetivibrio thermocellus (strain ATCC 27405 / DSM 1237 / JCM 9322 / NBRC 103400 / NCIMB 10682 / NRRL B-4536 / VPI 7372) (Clostridium thermocellum): ilvD, Dihydroxy-acid dehydratase (A3DIY3; physiological direction left-to-right; by sequence model)
- Acidiphilium cryptum (strain JF-5): ilvD, Dihydroxy-acid dehydratase (A5FXD0; physiological direction left-to-right; by sequence model)
- Acidothermus cellulolyticus (strain ATCC 43068 / DSM 8971 / 11B): ilvD, Dihydroxy-acid dehydratase (A0LSR8; physiological direction left-to-right; by sequence model)
- Acinetobacter baumannii (strain AB0057): ilvD, Dihydroxy-acid dehydratase (B7I2C2; physiological direction left-to-right; by sequence model)
- Acinetobacter baumannii (strain AB307-0294): ilvD, Dihydroxy-acid dehydratase (B7GUZ8; physiological direction left-to-right; by sequence model)
- Acinetobacter baumannii (strain ACICU): ilvD, Dihydroxy-acid dehydratase (B2I2H6; physiological direction left-to-right; by sequence model)
- Acinetobacter baumannii (strain ATCC 17978 / DSM 105126 / CIP 53.77 / LMG 1025 / NCDC KC755 / 5377): ilvD, Dihydroxy-acid dehydratase (A3MAA0; physiological direction left-to-right; by sequence model)
- Acinetobacter baumannii (strain AYE): ilvD, Dihydroxy-acid dehydratase (B0VAE1; physiological direction left-to-right; by sequence model)
- Acinetobacter baumannii (strain SDF): ilvD, Dihydroxy-acid dehydratase (B0VQ11; physiological direction left-to-right; by sequence model)
- Acinetobacter baylyi (strain ATCC 33305 / BD413 / ADP1): ilvD2, Dihydroxy-acid dehydratase 2 (Q6F6Q0; physiological direction left-to-right; by sequence model); ilvD1, Dihydroxy-acid dehydratase 1 (Q6FCR9; physiological direction left-to-right; by sequence model)
- Actinobacillus pleuropneumoniae serotype 3 (strain JL03): ilvD, Dihydroxy-acid dehydratase (B0BS03; physiological direction left-to-right; by sequence model)
- Actinobacillus pleuropneumoniae serotype 5b (strain L20): ilvD, Dihydroxy-acid dehydratase (A3MYG9; physiological direction left-to-right; by sequence model)
- Actinobacillus pleuropneumoniae serotype 7 (strain AP76): ilvD, Dihydroxy-acid dehydratase (B3GZT6; physiological direction left-to-right; by sequence model)
- Actinobacillus succinogenes (strain ATCC 55618 / DSM 22257 / CCUG 43843 / 130Z): ilvD, Dihydroxy-acid dehydratase (A6VLE6; physiological direction left-to-right; by sequence model)
- Aeromonas hydrophila subsp. hydrophila (strain ATCC 7966 / DSM 30187 / BCRC 13018 / CCUG 14551 / JCM 1027 / KCTC 2358 / NCIMB 9240 / NCTC 8049): ilvD, Dihydroxy-acid dehydratase (A0KQS4; physiological direction left-to-right; by sequence model)
- Aeromonas salmonicida (strain A449): ilvD, Dihydroxy-acid dehydratase (A4SHE9; physiological direction left-to-right; by sequence model)
- Aeropyrum pernix (strain ATCC 700893 / DSM 11879 / JCM 9820 / NBRC 100138 / K1): ilvD, Dihydroxy-acid dehydratase (Q9YG88; physiological direction left-to-right; by sequence model)
- Agathobacter rectalis (strain ATCC 33656 / DSM 3377 / JCM 17463 / KCTC 5835 / VPI 0990) (Eubacterium rectale): ilvD, Dihydroxy-acid dehydratase (C4ZAW6; physiological direction left-to-right; by sequence model)
- Agrobacterium fabrum (strain C58 / ATCC 33970) (Agrobacterium tumefaciens (strain C58)): ilvD, Dihydroxy-acid dehydratase (Q8UE43; physiological direction left-to-right; by sequence model)
- Akkermansia muciniphila (strain ATCC BAA-835 / DSM 22959 / JCM 33894 / BCRC 81048 / CCUG 64013 / CIP 107961 / Muc): ilvD, Dihydroxy-acid dehydratase (B2UR52; physiological direction left-to-right; by sequence model)
- Albidiferax ferrireducens (strain ATCC BAA-621 / DSM 15236 / T118) (Rhodoferax ferrireducens): ilvD, Dihydroxy-acid dehydratase (Q21X56; physiological direction left-to-right; by sequence model)
- Aliarcobacter butzleri (strain RM4018) (Arcobacter butzleri): ilvD, Dihydroxy-acid dehydratase (A8EWJ4; physiological direction left-to-right; by sequence model)
- Aliivibrio fischeri (strain ATCC 700601 / ES114) (Vibrio fischeri): ilvD, Dihydroxy-acid dehydratase (Q5E1P2; physiological direction left-to-right; by sequence model)
- Aliivibrio fischeri (strain MJ11) (Vibrio fischeri): ilvD, Dihydroxy-acid dehydratase (B5FCY6; physiological direction left-to-right; by sequence model)
- Anaeromyxobacter dehalogenans (strain 2CP-C): ilvD, Dihydroxy-acid dehydratase (Q2IH17; physiological direction left-to-right; by sequence model)
- Anaeromyxobacter dehalogenans (strain ATCC BAA-258 / DSM 21875 / 2CP-1): ilvD, Dihydroxy-acid dehydratase (B8JAT1; physiological direction left-to-right; by sequence model)
- Anaeromyxobacter sp. (strain Fw109-5): ilvD, Dihydroxy-acid dehydratase (A7HIA1; physiological direction left-to-right; by sequence model)
- Anaeromyxobacter sp. (strain K): ilvD, Dihydroxy-acid dehydratase (B4UI29; physiological direction left-to-right; by sequence model)
- Aquifex aeolicus (strain VF5): ilvD, Dihydroxy-acid dehydratase (O67009; physiological direction left-to-right; by sequence model)
- Archaeoglobus fulgidus (strain ATCC 49558 / DSM 4304 / JCM 9628 / NBRC 100126 / VC-16): ilvD, Dihydroxy-acid dehydratase (O29248; physiological direction left-to-right; by sequence model)
- Aromatoleum aromaticum (strain DSM 19018 / LMG 30748 / EbN1) (Azoarcus sp. (strain EbN1)): ilvD3, Dihydroxy-acid dehydratase 3 (Q5NY71; physiological direction left-to-right; by sequence model); ilvD2, Dihydroxy-acid dehydratase 2 (Q5P6F1; physiological direction left-to-right; by sequence model); ilvD1, Dihydroxy-acid dehydratase 1 (Q5P8J4; physiological direction left-to-right; by sequence model)
- Arthrobacter sp. (strain FB24): ilvD, Dihydroxy-acid dehydratase (A0JXZ9; physiological direction left-to-right; by sequence model)
- Aspergillus fumigatus (strain ATCC MYA-4609 / CBS 101355 / FGSC A1100 / Af293) (Neosartorya fumigata): ilvC, Dihydroxy-acid dehydratase ilvC, mitochondrial (Q4X099; physiological direction left-to-right; by similarity)
- Azoarcus olearius: ilvD, Dihydroxy-acid dehydratase (A1K344; physiological direction left-to-right; by sequence model)
- Azobacteroides pseudotrichonymphae genomovar. CFP2: ilvD, Dihydroxy-acid dehydratase (B6YQV1; physiological direction left-to-right; by sequence model)
- Azorhizobium caulinodans (strain ATCC 43989 / DSM 5975 / JCM 20966 / LMG 6465 / NBRC 14845 / NCIMB 13405 / ORS 571): ilvD, Dihydroxy-acid dehydratase (A8IES7; physiological direction left-to-right; by sequence model)
- Azotobacter vinelandii (strain DJ / ATCC BAA-1303): ilvD, Dihydroxy-acid dehydratase (C1DI94; physiological direction left-to-right; by sequence model)
- Bacillus anthracis: ilvD, Dihydroxy-acid dehydratase (Q81S26; physiological direction left-to-right; by sequence model)
- Bacillus anthracis (strain A0248): ilvD, Dihydroxy-acid dehydratase (C3P6S2; physiological direction left-to-right; by sequence model)
- Bacillus anthracis (strain CDC 684 / NRRL 3495): ilvD, Dihydroxy-acid dehydratase (C3L6P6; physiological direction left-to-right; by sequence model)
- Bacillus cereus (strain 03BB102): ilvD, Dihydroxy-acid dehydratase (C1EPL6; physiological direction left-to-right; by sequence model)
- Bacillus cereus (strain AH187): ilvD, Dihydroxy-acid dehydratase (B7HMM7; physiological direction left-to-right; by sequence model)
- Bacillus cereus (strain AH820): ilvD, Dihydroxy-acid dehydratase (B7JJG8; physiological direction left-to-right; by sequence model)
- Bacillus cereus (strain ATCC 10987 / NRS 248): ilvD, Dihydroxy-acid dehydratase (Q9XBI3; physiological direction left-to-right; by sequence model)
- Bacillus cereus (strain ATCC 14579 / DSM 31 / CCUG 7414 / JCM 2152 / NBRC 15305 / NCIMB 9373 / NCTC 2599 / NRRL B-3711): ilvD, Dihydroxy-acid dehydratase (Q81F26; physiological direction left-to-right; by sequence model)
- Bacillus cereus (strain B4264): ilvD, Dihydroxy-acid dehydratase (B7HIP0; physiological direction left-to-right; by sequence model)
- Bacillus cereus (strain G9842): ilvD, Dihydroxy-acid dehydratase (B7IS44; physiological direction left-to-right; by sequence model)
- Bacillus cereus (strain Q1): ilvD, Dihydroxy-acid dehydratase (B9IX72; physiological direction left-to-right; by sequence model)
- Bacillus cereus (strain ZK / E33L): ilvD, Dihydroxy-acid dehydratase (Q63CV3; physiological direction left-to-right; by sequence model)
- Bacillus cytotoxicus (strain DSM 22905 / CIP 110041 / 391-98 / NVH 391-98): ilvD, Dihydroxy-acid dehydratase (A7GNQ7; physiological direction left-to-right; by sequence model)
- Bacillus licheniformis (strain ATCC 14580 / DSM 13 / JCM 2505 / CCUG 7422 / NBRC 12200 / NCIMB 9375 / NCTC 10341 / NRRL NRS-1264 / Gibson 46): ilvD, Dihydroxy-acid dehydratase (Q65IB0; physiological direction left-to-right; by sequence model)
- Bacillus mycoides (strain KBAB4) (Bacillus weihenstephanensis): ilvD, Dihydroxy-acid dehydratase (A9VPN7; physiological direction left-to-right; by sequence model)
- Bacillus pumilus (strain SAFR-032): ilvD, Dihydroxy-acid dehydratase (A8FEC5; physiological direction left-to-right; by sequence model)
- Bacillus subtilis (strain 168): ilvD, Dihydroxy-acid dehydratase (P51785; physiological direction left-to-right; by sequence model)
- Bacillus thuringiensis (strain Al Hakam): ilvD, Dihydroxy-acid dehydratase (A0RCL3; physiological direction left-to-right; by sequence model)
- Bacillus thuringiensis subsp. konkukian (strain 97-27): ilvD, Dihydroxy-acid dehydratase (Q6HKA0; physiological direction left-to-right; by sequence model)
- Bacillus velezensis (strain DSM 23117 / BGSC 10A6 / LMG 26770 / FZB42) (Bacillus amyloliquefaciens subsp. plantarum): ilvD, Dihydroxy-acid dehydratase (A7Z5T7; physiological direction left-to-right; by sequence model)
- Bacteroides fragilis (strain ATCC 25285 / DSM 2151 / CCUG 4856 / JCM 11019 / LMG 10263 / NCTC 9343 / Onslow / VPI 2553 / EN-2): ilvD, Dihydroxy-acid dehydratase (Q5L9I8; physiological direction left-to-right; by sequence model)
- Bacteroides fragilis (strain YCH46): ilvD, Dihydroxy-acid dehydratase (Q64PS6; physiological direction left-to-right; by sequence model)
- Bacteroides thetaiotaomicron (strain ATCC 29148 / DSM 2079 / JCM 5827 / CCUG 10774 / NCTC 10582 / VPI-5482 / E50): ilvD, Dihydroxy-acid dehydratase (Q8A608; physiological direction left-to-right; by sequence model)
- Bartonella henselae (strain ATCC 49882 / DSM 28221 / CCUG 30454 / Houston 1) (Rochalimaea henselae): ilvD, Dihydroxy-acid dehydratase (Q6G543; physiological direction left-to-right; by sequence model)
- Bartonella tribocorum (strain DSM 28219 / CCUG 45778 / CIP 105476 / IBS 506): ilvD, Dihydroxy-acid dehydratase (A9ILS3; physiological direction left-to-right; by sequence model)
- Beijerinckia indica subsp. indica (strain ATCC 9039 / DSM 1715 / NCIMB 8712): ilvD, Dihydroxy-acid dehydratase (B2IJH6; physiological direction left-to-right; by sequence model)
- Bifidobacterium adolescentis (strain ATCC 15703 / DSM 20083 / NCTC 11814 / E194a): ilvD, Dihydroxy-acid dehydratase (A1A0T7; physiological direction left-to-right; by sequence model)
- Bifidobacterium longum (strain NCC 2705): ilvD, Dihydroxy-acid dehydratase (Q8G3H2; physiological direction left-to-right; by sequence model)
- Bifidobacterium longum subsp. infantis (strain ATCC 15697 / DSM 20088 / JCM 1222 / NCTC 11817 / S12): ilvD, Dihydroxy-acid dehydratase (B7GUP9; physiological direction left-to-right; by sequence model)
- Blochmanniella floridana: ilvD, Dihydroxy-acid dehydratase (Q7VRL8; physiological direction left-to-right; by sequence model)
- Blochmanniella pennsylvanica (strain BPEN): ilvD, Dihydroxy-acid dehydratase (Q491Z0; physiological direction left-to-right; by sequence model)
- Bordetella avium (strain 197N): ilvD, Dihydroxy-acid dehydratase (Q2KZT7; physiological direction left-to-right; by sequence model)
- Bordetella bronchiseptica (strain ATCC BAA-588 / NCTC 13252 / RB50) (Alcaligenes bronchisepticus): ilvD3, Dihydroxy-acid dehydratase 3 (Q7WFQ5; physiological direction left-to-right; by sequence model); ilvD2, Dihydroxy-acid dehydratase 2 (Q7WJP7; physiological direction left-to-right; by sequence model); ilvD1, Dihydroxy-acid dehydratase 1 (Q7WQA2; physiological direction left-to-right; by sequence model)
- Bordetella parapertussis (strain 12822 / ATCC BAA-587 / NCTC 13253): ilvD2, Dihydroxy-acid dehydratase 2 (Q7W497; physiological direction left-to-right; by sequence model); ilvD1, Dihydroxy-acid dehydratase 1 (Q7WC98; physiological direction left-to-right; by sequence model)
- Bordetella pertussis (strain Tohama I / ATCC BAA-589 / NCTC 13251): ilvD2, Dihydroxy-acid dehydratase 2 (Q7VUN6; physiological direction left-to-right; by sequence model); ilvD1, Dihydroxy-acid dehydratase 1 (Q7W069; physiological direction left-to-right; by sequence model)
- Bradyrhizobium diazoefficiens (strain JCM 10833 / BCRC 13528 / IAM 13628 / NBRC 14792 / USDA 110): ilvD3, Dihydroxy-acid dehydratase 3 (Q89HA2; physiological direction left-to-right; by sequence model); ilvD2, Dihydroxy-acid dehydratase 2 (Q89KY5; physiological direction left-to-right; by sequence model); ilvD1, Dihydroxy-acid dehydratase 1 (Q89LK8; physiological direction left-to-right; by sequence model)
- Brucella abortus (strain 2308): ilvD, Dihydroxy-acid dehydratase (Q2YNW9; physiological direction left-to-right; by sequence model)
- Brucella abortus (strain S19): ilvD, Dihydroxy-acid dehydratase (B2S7Z5; physiological direction left-to-right; by sequence model)
- Brucella abortus biovar 1 (strain 9-941): ilvD, Dihydroxy-acid dehydratase (Q57FS2; physiological direction left-to-right; by sequence model)
- Brucella anthropi (strain ATCC 49188 / DSM 6882 / CCUG 24695 / JCM 21032 / LMG 3331 / NBRC 15819 / NCTC 12168 / Alc 37) (Ochrobactrum anthropi): ilvD, Dihydroxy-acid dehydratase (A6WV39; physiological direction left-to-right; by sequence model)
- Brucella canis (strain ATCC 23365 / NCTC 10854 / RM-666): ilvD, Dihydroxy-acid dehydratase (A9M6V2; physiological direction left-to-right; by sequence model)
- Brucella melitensis biotype 1 (strain ATCC 23456 / CCUG 17765 / NCTC 10094 / 16M): ilvD, Dihydroxy-acid dehydratase (Q8YEN0; physiological direction left-to-right; by sequence model)
- Brucella melitensis biotype 2 (strain ATCC 23457): ilvD, Dihydroxy-acid dehydratase (C0RGF9; physiological direction left-to-right; by sequence model)
- Brucella ovis (strain ATCC 25840 / 63/290 / NCTC 10512): ilvD, Dihydroxy-acid dehydratase (A5VN43; physiological direction left-to-right; by sequence model)
- Brucella suis (strain ATCC 23445 / NCTC 10510): ilvD, Dihydroxy-acid dehydratase (B0CIL1; physiological direction left-to-right; by sequence model)
- Brucella suis biovar 1 (strain 1330): ilvD, Dihydroxy-acid dehydratase (Q8G353; physiological direction left-to-right; by sequence model)
- Buchnera aphidicola subsp. Acyrthosiphon pisum (strain 5A): ilvD, Dihydroxy-acid dehydratase (B8D8F8; physiological direction left-to-right; by sequence model)
- Buchnera aphidicola subsp. Acyrthosiphon pisum (strain APS) (Acyrthosiphon pisum symbiotic bacterium): ilvD, Dihydroxy-acid dehydratase (P57656; physiological direction left-to-right; by sequence model)
- Buchnera aphidicola subsp. Acyrthosiphon pisum (strain Tuc7): ilvD, Dihydroxy-acid dehydratase (B8D8B5; physiological direction left-to-right; by sequence model)
- Buchnera aphidicola subsp. Baizongia pistaciae (strain Bp): ilvD, Dihydroxy-acid dehydratase (P59426; physiological direction left-to-right; by sequence model)
- Buchnera aphidicola subsp. Cinara cedri (strain Cc): ilvD, Dihydroxy-acid dehydratase (Q056W3; physiological direction left-to-right; by sequence model)
- Buchnera aphidicola subsp. Diuraphis noxia: ilvD, Dihydroxy-acid dehydratase (Q9RQ56; physiological direction left-to-right; by sequence model)
- Buchnera aphidicola subsp. Melaphis rhois: ilvD, Dihydroxy-acid dehydratase (Q9RQ48; physiological direction left-to-right; by sequence model)
- Buchnera aphidicola subsp. Schizaphis graminum (strain Sg): ilvD, Dihydroxy-acid dehydratase (O51887; physiological direction left-to-right; by sequence model)
- Buchnera aphidicola subsp. Schlechtendalia chinensis: ilvD, Dihydroxy-acid dehydratase (Q9RQ52; physiological direction left-to-right; by sequence model)
- Burkholderia lata (strain ATCC 17760 / DSM 23089 / LMG 22485 / NCIMB 9086 / R18194 / 383): ilvD1, Dihydroxy-acid dehydratase 1 (Q394V3; physiological direction left-to-right; by sequence model); ilvD2, Dihydroxy-acid dehydratase 2 (Q39DS9; physiological direction left-to-right; by sequence model)
- Burkholderia mallei (strain ATCC 23344): ilvD, Dihydroxy-acid dehydratase (Q62LG7; physiological direction left-to-right; by sequence model)
- Burkholderia mallei (strain NCTC 10229): ilvD, Dihydroxy-acid dehydratase (A2SAC7; physiological direction left-to-right; by sequence model)
- Burkholderia mallei (strain NCTC 10247): ilvD, Dihydroxy-acid dehydratase (A3MLQ5; physiological direction left-to-right; by sequence model)
- Burkholderia mallei (strain SAVP1): ilvD, Dihydroxy-acid dehydratase (A1V5Z0; physiological direction left-to-right; by sequence model)
- Burkholderia pseudomallei (strain 1106a): ilvD, Dihydroxy-acid dehydratase (A3NSI6; physiological direction left-to-right; by sequence model)
- Burkholderia pseudomallei (strain 1710b): ilvD, Dihydroxy-acid dehydratase (Q3JV12; physiological direction left-to-right; by sequence model)
- Burkholderia pseudomallei (strain 668): ilvD, Dihydroxy-acid dehydratase (A3N6U9; physiological direction left-to-right; by sequence model)
- Burkholderia pseudomallei (strain K96243): ilvD, Dihydroxy-acid dehydratase (Q63WB9; physiological direction left-to-right; by sequence model)
- Burkholderia thailandensis (strain ATCC 700388 / DSM 13276 / CCUG 48851 / CIP 106301 / E264): ilvD, Dihydroxy-acid dehydratase (Q2T0B6; physiological direction left-to-right; by sequence model)
- Burkholderia vietnamiensis (strain G4 / LMG 22486) (Burkholderia cepacia (strain R1808)): ilvD, Dihydroxy-acid dehydratase (A4JN03; physiological direction left-to-right; by sequence model)
- Caldanaerobacter subterraneus subsp. tengcongensis (strain DSM 15242 / JCM 11007 / NBRC 100824 / MB4) (Thermoanaerobacter tengcongensis): ilvD, Dihydroxy-acid dehydratase (Q8RDJ9; physiological direction left-to-right; by sequence model)
- Caldicellulosiruptor bescii (strain ATCC BAA-1888 / DSM 6725 / KCTC 15123 / Z-1320) (Anaerocellum thermophilum): ilvD, Dihydroxy-acid dehydratase (B9MPM8; physiological direction left-to-right; by sequence model)
- Caldicellulosiruptor saccharolyticus (strain ATCC 43494 / DSM 8903 / Tp8T 6331): ilvD, Dihydroxy-acid dehydratase (A4XHR9; physiological direction left-to-right; by sequence model)
- Campylobacter curvus (strain 525.92): ilvD, Dihydroxy-acid dehydratase (A7GVT2; physiological direction left-to-right; by sequence model)
- Campylobacter fetus subsp. fetus (strain 82-40): ilvD, Dihydroxy-acid dehydratase (A0RRN7; physiological direction left-to-right; by sequence model)
- Campylobacter hominis (strain ATCC BAA-381 / DSM 21671 / CCUG 45161 / LMG 19568 / NCTC 13146 / CH001A): ilvD, Dihydroxy-acid dehydratase (A7I439; physiological direction left-to-right; by sequence model)
- Campylobacter jejuni (strain RM1221): ilvD, Dihydroxy-acid dehydratase (Q5HXE4; physiological direction left-to-right; by sequence model)
- Campylobacter jejuni subsp. doylei (strain ATCC BAA-1458 / RM4099 / 269.97): ilvD, Dihydroxy-acid dehydratase (A7H1A6; physiological direction left-to-right; by sequence model)
- Campylobacter jejuni subsp. jejuni serotype O:2 (strain ATCC 700819 / NCTC 11168): ilvD, Dihydroxy-acid dehydratase (Q9PJ98; physiological direction left-to-right; by sequence model)
- Campylobacter jejuni subsp. jejuni serotype O:23/36 (strain 81-176): ilvD, Dihydroxy-acid dehydratase (A1VX91; physiological direction left-to-right; by sequence model)
- Campylobacter jejuni subsp. jejuni serotype O:6 (strain 81116 / NCTC 11828): ilvD, Dihydroxy-acid dehydratase (A8FJH6; physiological direction left-to-right; by sequence model)
- Campylobacter lari (strain RM2100 / D67 / ATCC BAA-1060): ilvD, Dihydroxy-acid dehydratase (B9KE56; physiological direction left-to-right; by sequence model)
- Carboxydothermus hydrogenoformans (strain ATCC BAA-161 / DSM 6008 / Z-2901): ilvD, Dihydroxy-acid dehydratase (Q3AER0; physiological direction left-to-right; by sequence model)
- Caulobacter vibrioides (strain ATCC 19089 / CIP 103742 / CB 15) (Caulobacter crescentus): ilvD, Dihydroxy-acid dehydratase (P55186; physiological direction left-to-right; by sequence model)
- Caulobacter vibrioides (strain NA1000 / CB15N) (Caulobacter crescentus): ilvD, Dihydroxy-acid dehydratase (B8H367; physiological direction left-to-right; by sequence model)
- Cellvibrio japonicus (strain Ueda107) (Pseudomonas fluorescens subsp. cellulosa): ilvD, Dihydroxy-acid dehydratase (B3PIW6; physiological direction left-to-right; by sequence model)
- Cereibacter sphaeroides (strain ATCC 17023 / DSM 158 / JCM 6121 / CCUG 31486 / LMG 2827 / NBRC 12203 / NCIMB 8253 / ATH 2.4.1.) (Rhodobacter sphaeroides): ilvD, Dihydroxy-acid dehydratase (Q3IXP4; physiological direction left-to-right; by sequence model)
- Cereibacter sphaeroides (strain ATCC 17029 / ATH 2.4.9) (Rhodobacter sphaeroides): ilvD, Dihydroxy-acid dehydratase (A3PRB5; physiological direction left-to-right; by sequence model)
- Chlorobaculum parvum (strain DSM 263 / NCIMB 8327) (Chlorobium vibrioforme subsp. thiosulfatophilum): ilvD, Dihydroxy-acid dehydratase (B3QMA2; physiological direction left-to-right; by sequence model)
- Chlorobaculum tepidum (strain ATCC 49652 / DSM 12025 / NBRC 103806 / TLS) (Chlorobium tepidum): ilvD, Dihydroxy-acid dehydratase (Q8KER4; physiological direction left-to-right; by sequence model)
- Chlorobium chlorochromatii (strain CaD3): ilvD, Dihydroxy-acid dehydratase (Q3APB9; physiological direction left-to-right; by sequence model)
- Chlorobium limicola (strain DSM 245 / NBRC 103803 / 6330): ilvD, Dihydroxy-acid dehydratase (B3EHP3; physiological direction left-to-right; by sequence model)
- Chlorobium luteolum (strain DSM 273 / BCRC 81028 / 2530) (Pelodictyon luteolum): ilvD, Dihydroxy-acid dehydratase (Q3B589; physiological direction left-to-right; by sequence model)
- Chlorobium phaeobacteroides (strain DSM 266 / SMG 266 / 2430): ilvD, Dihydroxy-acid dehydratase (A1BES8; physiological direction left-to-right; by sequence model)
- Chlorobium phaeovibrioides (strain DSM 265 / 1930) (Prosthecochloris vibrioformis (strain DSM 265)): ilvD, Dihydroxy-acid dehydratase (A4SFC2; physiological direction left-to-right; by sequence model)
- Chloroflexus aggregans (strain MD-66 / DSM 9485): ilvD, Dihydroxy-acid dehydratase (B8G762; physiological direction left-to-right; by sequence model)
- Chloroflexus aurantiacus (strain ATCC 29364 / DSM 637 / Y-400-fl): ilvD, Dihydroxy-acid dehydratase (B9LM83; physiological direction left-to-right; by sequence model)
- Chloroflexus aurantiacus (strain ATCC 29366 / DSM 635 / J-10-fl): ilvD, Dihydroxy-acid dehydratase (A9WF68; physiological direction left-to-right; by sequence model)
- Chloroherpeton thalassium (strain ATCC 35110 / GB-78): ilvD, Dihydroxy-acid dehydratase (B3QSP3; physiological direction left-to-right; by sequence model)
- Chromobacterium violaceum (strain ATCC 12472 / DSM 30191 / JCM 1249 / CCUG 213 / NBRC 12614 / NCIMB 9131 / NCTC 9757 / MK): ilvD, Dihydroxy-acid dehydratase (Q7NYJ7; physiological direction left-to-right; by sequence model)
- Chromohalobacter israelensis (strain ATCC BAA-138 / DSM 3043 / CIP 106854 / NCIMB 13768 / 1H11) (Chromohalobacter salexigens): ilvD, Dihydroxy-acid dehydratase (Q1QU47; physiological direction left-to-right; by sequence model)
- Citrifermentans bemidjiense (strain ATCC BAA-1014 / DSM 16622 / JCM 12645 / Bem) (Geobacter bemidjiensis): ilvD, Dihydroxy-acid dehydratase (B5EHV2; physiological direction left-to-right; by sequence model)
- Clavibacter michiganensis subsp. michiganensis (strain NCPPB 382): ilvD, Dihydroxy-acid dehydratase (A5CPY3; physiological direction left-to-right; by sequence model)
- Clavibacter sepedonicus (Clavibacter michiganensis subsp. sepedonicus): ilvD, Dihydroxy-acid dehydratase (B0RIN3; physiological direction left-to-right; by sequence model)
- Clostridium acetobutylicum (strain ATCC 824 / DSM 792 / JCM 1419 / IAM 19013 / LMG 5710 / NBRC 13948 / NRRL B-527 / VKM B-1787 / 2291 / W): ilvD, Dihydroxy-acid dehydratase (Q97EE3; physiological direction left-to-right; by sequence model)
- Clostridium beijerinckii (strain ATCC 51743 / NCIMB 8052) (Clostridium acetobutylicum): ilvD, Dihydroxy-acid dehydratase (A6LTK6; physiological direction left-to-right; by sequence model)
- Clostridium botulinum (strain Alaska E43 / Type E3): ilvD, Dihydroxy-acid dehydratase (B2UYT6; physiological direction left-to-right; by sequence model)
- Clostridium botulinum (strain Eklund 17B / Type B): ilvD, Dihydroxy-acid dehydratase (B2TIR2; physiological direction left-to-right; by sequence model)
- Clostridium kluyveri (strain ATCC 8527 / DSM 555 / NBRC 12016 / NCIMB 10680 / K1): ilvD, Dihydroxy-acid dehydratase (A5N8V4; physiological direction left-to-right; by sequence model)
- Clostridium kluyveri (strain NBRC 12016): ilvD, Dihydroxy-acid dehydratase (B9E299; physiological direction left-to-right; by sequence model)
- Clostridium novyi (strain NT): ilvD, Dihydroxy-acid dehydratase (A0Q0E8; physiological direction left-to-right; by sequence model)
- Clostridium pasteurianum: ilvD, Dihydroxy-acid dehydratase (P31959; physiological direction left-to-right; by similarity)
- Colwellia psychrerythraea (strain 34H / ATCC BAA-681) (Vibrio psychroerythus): ilvD, Dihydroxy-acid dehydratase (Q47UN7; physiological direction left-to-right; by sequence model)
- Corynebacterium aurimucosum (strain ATCC 700975 / DSM 44827 / CIP 107346 / CN-1) (Corynebacterium nigricans): ilvD, Dihydroxy-acid dehydratase (C3PFW7; physiological direction left-to-right; by sequence model)
- Corynebacterium diphtheriae (strain ATCC 700971 / NCTC 13129 / Biotype gravis): ilvD, Dihydroxy-acid dehydratase (Q6NHN6; physiological direction left-to-right; by sequence model)
- Corynebacterium efficiens (strain DSM 44549 / YS-314 / AJ 12310 / JCM 11189 / NBRC 100395): ilvD2, Dihydroxy-acid dehydratase 2 (Q8FMR1; physiological direction left-to-right; by sequence model); ilvD1, Dihydroxy-acid dehydratase 1 (Q8FPX6; physiological direction left-to-right; by sequence model)
- Corynebacterium glutamicum (strain ATCC 13032 / DSM 20300 / JCM 1318 / BCRC 11384 / CCUG 27702 / LMG 3730 / NBRC 12168 / NCIMB 10025 / NRRL B-2784 / 534): ilvD, Dihydroxy-acid dehydratase (Q8NQZ9; physiological direction left-to-right; by sequence model)
- Corynebacterium glutamicum (strain R): ilvD, Dihydroxy-acid dehydratase (A4QDM9; physiological direction left-to-right; by sequence model)
- Corynebacterium jeikeium (strain K411): ilvD, Dihydroxy-acid dehydratase (Q4JUN3; physiological direction left-to-right; by sequence model)
- Corynebacterium kroppenstedtii (strain DSM 44385 / JCM 11950 / CIP 105744 / CCUG 35717): ilvD, Dihydroxy-acid dehydratase (C4LJI1; physiological direction left-to-right; by sequence model)
- Crocosphaera subtropica (strain ATCC 51142 / BH68) (Cyanothece sp. (strain ATCC 51142)): ilvD, Dihydroxy-acid dehydratase (B1WTN3; physiological direction left-to-right; by sequence model)
- Cupriavidus pinatubonensis (strain JMP 134 / LMG 1197) (Cupriavidus necator (strain JMP 134)): ilvD2, Dihydroxy-acid dehydratase 2 (Q46YI9; physiological direction left-to-right; by sequence model); ilvD1, Dihydroxy-acid dehydratase 1 (Q475B2; physiological direction left-to-right; by sequence model)
- Cytophaga hutchinsonii (strain ATCC 33406 / DSM 1761 / CIP 103989 / NBRC 15051 / NCIMB 9469 / D465): ilvD, Dihydroxy-acid dehydratase (Q11NN5; physiological direction left-to-right; by sequence model)
- Dechloromonas aromatica (strain RCB): ilvD, Dihydroxy-acid dehydratase (Q47JC0; physiological direction left-to-right; by sequence model)
- Dehalococcoides mccartyi (strain ATCC BAA-2100 / JCM 16839 / KCTC 5957 / BAV1): ilvD, Dihydroxy-acid dehydratase (A5FR35; physiological direction left-to-right; by sequence model)
- Dehalococcoides mccartyi (strain ATCC BAA-2266 / KCTC 15142 / 195) (Dehalococcoides ethenogenes (strain 195)): ilvD, Dihydroxy-acid dehydratase (Q3Z888; physiological direction left-to-right; by sequence model)
- Dehalococcoides mccartyi (strain CBDB1): ilvD, Dihydroxy-acid dehydratase (Q3ZXH9; physiological direction left-to-right; by sequence model)
- Deinococcus geothermalis (strain DSM 11300 / CIP 105573 / AG-3a): ilvD, Dihydroxy-acid dehydratase (Q1IYZ8; physiological direction left-to-right; by sequence model)
- Deinococcus radiodurans (strain ATCC 13939 / DSM 20539 / JCM 16871 / CCUG 27074 / LMG 4051 / NBRC 15346 / NCIMB 9279 / VKM B-1422 / R1): ilvD, Dihydroxy-acid dehydratase (Q9RV97; physiological direction left-to-right; by sequence model)
- Desulfatibacillum aliphaticivorans: ilvD, Dihydroxy-acid dehydratase (B8FHH7; physiological direction left-to-right; by sequence model)
- Desulfitobacterium hafniense (strain DSM 10664 / DCB-2): ilvD, Dihydroxy-acid dehydratase (B8FU95; physiological direction left-to-right; by sequence model)
- Desulforudis audaxviator (strain MP104C): ilvD, Dihydroxy-acid dehydratase (B1I250; physiological direction left-to-right; by sequence model)
- Desulfosudis oleivorans (strain DSM 6200 / JCM 39069 / Hxd3) (Desulfococcus oleovorans): ilvD, Dihydroxy-acid dehydratase (A8ZTQ7; physiological direction left-to-right; by sequence model)
- Dinoroseobacter shibae (strain DSM 16493 / NCIMB 14021 / DFL 12): ilvD, Dihydroxy-acid dehydratase (A8LKN5; physiological direction left-to-right; by sequence model)
- Ectopseudomonas mendocina (strain ymp) (Pseudomonas mendocina): ilvD, Dihydroxy-acid dehydratase (A4Y036; physiological direction left-to-right; by sequence model)
- Edwardsiella ictaluri (strain 93-146): ilvD, Dihydroxy-acid dehydratase (C5BBA5; physiological direction left-to-right; by sequence model)
- Endomicrobium trichonymphae: ilvD, Dihydroxy-acid dehydratase (B1GYS7; physiological direction left-to-right; by sequence model)
- Enterobacter sp. (strain 638): ilvD, Dihydroxy-acid dehydratase (A4WG37; physiological direction left-to-right; by sequence model)
- Erwinia tasmaniensis (strain DSM 17950 / CFBP 7177 / CIP 109463 / NCPPB 4357 / Et1/99): ilvD, Dihydroxy-acid dehydratase (B2VI72; physiological direction left-to-right; by sequence model)
- Escherichia coli (strain 55989 / EAEC): ilvD, Dihydroxy-acid dehydratase (B7L8B3; physiological direction left-to-right; by sequence model)
- Escherichia coli (strain ATCC 8739 / DSM 1576 / NBRC 3972 / NCIMB 8545 / WDCM 00012 / Crooks): ilvD, Dihydroxy-acid dehydratase (B1IWX5; physiological direction left-to-right; by sequence model)
